Osmoregulated periplasmic glucan (OPG) biosynthesis in Vibrio cholerae serotype O1 (strain M66-2)

Class: Glycan metabolism

Member: Glucans biosynthesis protein G, gene opgG (VCM66_1243), UniProt C3LLY3
  Location: Periplasm
  Function: Involved in the biosynthesis of osmoregulated periplasmic glucans (OPGs).
  Evidence for the pathway: by sequence model
